# NrdR regulon

Organism: Magnetospirillum magnetotacticum MS-1
Source: RegPrecise 3
Regulator type: Transcription factor
Regulation mode: repressor
Size: 1 genes in 1 operons
Method: comparative genomics reconstruction; positions are relative to the first gene's start codon

Regulated operons:
- nrdJ1. Sites: ACACAATATGATGTGA at -207 (score 4.1); CCACAAGATATTGTGG at -123 (score 5.4). Genes: nrdJ1 (Magn03007767): Ribonucleotide reductase of class II (coenzyme B12-dependent) (EC 1.17.4.1).

Biological process: Deoxyribonucleotide biosynthesis
Effector: Deoxyribonucleotides
Regulator family: NrdR
Regulator locus tag: Magn03009107, Magn03003969
Regulog: NrdR - Rhodospirillales
